# fj
Organism: Drosophila melanogaster
Protein name: Extracellular serine/threonine protein kinase four-jointed

Receptors in cell-cell communication lists:
1. ft (Cadherin-related tumor suppressor): listed by FlyPhoneDB, FlyPhoneDB2; HIPPO signaling pathway; high rank; annotation